One subsystem of OptFlux repository model iRR1083, a genome-scale metabolic model of Salmonella enterica subsp. enterica serovar Typhimurium str. LT2: 9 reactions and 13 genes.

1. phosphoglycerate dehydrogenase, EC 1.1.1.95
   3 Phospho D glycerate + Nicotinamide adenine dinucleotide -> 3 Phosphohydroxypyruvate + H + Nicotinamide adenine dinucleotide reduced  (cytosol)
   Genes: serA [STM3062]

2. phosphoserine phosphatase L serine, EC 3.1.3.3
   H2O + O Phospho L serine -> Phosphate + L Serine  (cytosol)
   Genes: serB [STM4578]

3. glycine hydroxymethyltransferase, EC 2.1.2.1
   L Serine + 5 6 7 8 Tetrahydrofolate -> Glycine + H2O + 5 10 Methylenetetrahydrofolate  (cytosol)
   Genes: glyA [STM2555]

4. Glycyl tRNA synthetase, EC 6.1.1.14
   ATP + Glycine + tRNA Gly HOX -> AMP + Glycyl tRNA Gly + Diphosphate  (cytosol)
   Genes: glyS [STM3655] and glyQ [STM3656]

5. L serine deaminase, EC 4.3.1.17
   L Serine -> Ammonium + Pyruvate  (cytosol)
   Genes: tdcG [STM3240] or STM2196 or sdaA [STM1826] or sdaB [STM2971]

6. Seryl tRNA synthetase, EC 6.1.1.11
   ATP + L Serine + tRNA Ser HOX -> AMP + Diphosphate + L Seryl tRNA Ser  (cytosol)
   Genes: serS [STM0963]

7. D serine deaminase, EC 4.3.1.18
   D Serine -> Ammonium + Pyruvate  (cytosol)
   Genes: dsdA [STM3802]

8. L threonine dehydrogenase w AOBUTDs, EC 1.1.1.103
   Nicotinamide adenine dinucleotide + L Threonine -> L 2 Amino 3 oxobutanoate + H + Nicotinamide adenine dinucleotide reduced  (cytosol)
   Genes: tdh [STM3708]

9. glycine C acetyltransferase, EC 2.3.1.29
   L 2 Amino 3 oxobutanoate + Coenzyme A -> Acetyl CoA + Glycine  (cytosol)
   Genes: kbl [STM3709]

Subsystem: Glycine and Serine Metabolism